SLC16A12 (Homo sapiens): relations recorded in Comparative Toxicogenomics Database
This database curates links between chemicals and genes. Its gene-to-gene pairs are inferred by rule, often only because both genes are linked to the same chemical, so the cited papers may not show a direct effect.

SLC16A12 has its expression controlled by INS [PMID 28628672]; TGFB1 [PMID 30165855].
SLC16A12 is affected by 17beta-estradiol [PMID 30165855]; 2,3,7,8-tetrachlorodibenzodioxine [PMID 26159488, 33956508]; 2-methylcholine [PMID 21179406]; 2-palmitoylglycerol [PMID 37199045]; 3-isobutyl-1-methyl-7H-xanthine [PMID 28628672]; CGP 52608 [PMID 28238834]; O-methyleugenol [PMID 32234424]; Resveratrol [PMID 23557933]; aflatoxin B1 [PMID 22100608, 32234424]; aristolochic acid A [PMID 33212167]; benzo[a]pyrene [PMID 27901495]; bilirubin IXalpha [PMID 20196124]; bisphenol A [PMID 25594700, 31715268]; bisphenol F [PMID 28628672]; cadmium atom [PMID 24376830, 35301059]; chloropicrin [PMID 26352163, 28476498]; cisplatin [PMID 27392435]; dexamethasone [PMID 28628672]; doxorubicin [PMID 29803840]; endosulfan [PMID 26159488]; fonofos [PMID 22847954]; hydrogen peroxide [PMID 21179406]; indometacin [PMID 28628672]; nickel sulfate [PMID 22714537]; parathion [PMID 22847954].
SLC16A12 is affected by rifampicin [PMID 24552687, 27199754]; sodium arsenite [PMID 29301061]; terbufos [PMID 22847954]; triclosan [PMID 30510588].
SLC16A12 is in a complex with RORA.